# yuiA to yuiB operon

Organism: Bacillus subtilis 168
Source: SubtiWiki

Genes in order:
1. yuiA (BSU_32090): unknown
2. yuiB (BSU_32080): unknown

Repressed by: codY, tnrA
